Curated chemical-gene interactions, Comparative Toxicogenomics Database
Organism: Rattus norvegicus

Interactions in context:
- the compound binds to and results in increased activity of HRH1 protein (PMID 16143415)

Compound: 2-(2-aminoethyl)pyridine (MeSH C006183)
